Regulator: PGM2
Type: protein
Organism: Homo sapiens
Identifier: Q96G03
Protein name: Phosphopentomutase

Targets:
1. PGM2 up-regulates the quantity of 2-deoxy-D-ribose 5-phosphate (small molecule) by chemical modification. PMID 17804405
2. PGM2 up-regulates the quantity of D-ribofuranose 5-phosphate(2-) (small molecule) by chemical modification. PMID 17804405
3. PGM2 up-regulates the quantity of alpha-D-glucose 1-phosphate(2-) (small molecule) by chemical modification. PMID 32898648
4. PGM2 up-regulates the quantity of alpha-D-glucose 6-phosphate(2-) (small molecule) by chemical modification. PMID 32898648
5. PGM2 down-regulates the quantity of 2-deoxy-alpha-D-ribose 1-phosphate (small molecule) by chemical modification. PMID 17804405
6. PGM2 down-regulates the quantity of alpha-D-glucose 1-phosphate(2-) (small molecule) by chemical modification. PMID 32898648
7. PGM2 down-regulates the quantity of alpha-D-glucose 6-phosphate(2-) (small molecule) by chemical modification. PMID 32898648
8. PGM2 down-regulates the quantity of alpha-D-ribose 1-phosphate(2-) (small molecule) by chemical modification. PMID 17804405